DTTP biosynthesis in Acinetobacter baylyi (strain ATCC 33305 / BD413 / ADP1)

Class: Pyrimidine metabolism

Member: Thymidylate synthase, gene thyA (ACIAD0515), UniProt Q6FER7, EC 2.1.1.45
  dUMP + (6R)-5,10-methylene-5,6,7,8-tetrahydrofolate = 7,8-dihydrofolate + dTMP [RHEA:12104]
  Location: Cytoplasm
  Evidence for the pathway: by sequence model
